# CDC5 regulon

Organism: Arabidopsis thaliana
Source: ATRM (Arabidopsis Transcriptional Regulatory Map)

Activated targets (6):
- BUM1 (AT1G62360), KNOX/ELK homeobox transcription factor: PMID 17768399
- CLV1 (AT1G75820), Leucine-rich receptor-like protein kinase family protein: PMID 17768399
- WUS (AT2G17950), Homeodomain-like superfamily protein: PMID 17768399
- CLV3 (AT2G27250), CLAVATA3: PMID 17768399
- CDKB1;1 (AT3G54180), cyclin-dependent kinase B1;1: PMID 17768399
- SNC1 (AT4G16890), TIR-NBS-LRR class disease resistance protein: PMID 17575050

Regulator gene: AT1G09770, cell division cycle 5
